IGKV1D-27 (Homo sapiens): relations recorded in Comparative Toxicogenomics Database

IGKV1D-27 is affected by Triton X-100 [PMID 25377654]; bisphenol A [PMID 29275510].